HCAR3
Type: protein
Organism: Homo sapiens
Identifier: P49019
Protein name: Hydroxycarboxylic acid receptor 3

Targets:
HCAR3 up-regulates the activity of GNA13 by binding. PMID 35302493
HCAR3 up-regulates the activity of GNAI1 by binding. PMID 35302493
HCAR3 up-regulates the activity of GNAI2 by binding. PMID 35302493
HCAR3 up-regulates the activity of GNAO1 by binding. PMID 35302493
HCAR3 up-regulates the activity of GNAZ by binding. PMID 35302493